# Neutral ceramidases
Class: enzyme

Members:
N-acylsphingosine amidohydrolase 2: ASAH2 (N-acylsphingosine amidohydrolase 2)
N-acylsphingosine amidohydrolase 2B: ASAH2B (N-acylsphingosine amidohydrolase 2B)